Relations of Homo sapiens APLP2 in Comparative Toxicogenomics Database, through Pathway Commons
Pathway Commons computed the links between genes from records about chemicals. Many just mean that two genes share a chemical or a treatment in the cited papers.

APLP2 has its expression controlled by ESR1 [PMID 20884965]; NOG [PMID 27188386].
APLP2 has its state changed by ABCB1 [PMID 25728017, 28903495]; ALAD [PMID 16341691, 19515364, 20510440, 28903495, 30025905, 30081045]; ALDH2 [PMID 28212632, 28903495]; ATOX1 [PMID 11784781, 17396163, 24855651, 32278528]; ATP7A [PMID 11350187, 11784781, 14985339, 15467011, 15923132, 17396163 and 7 more]; ATP7B [PMID 11784781, 16549536, 17396163, 24368744, 24522273, 24855651 and 1 more]; BACH1 [PMID 28903495, 36096218]; CA1 [PMID 23720494, 24855651]; CLDN3 [PMID 11784781, 17396163, 23053666, 24855651]; CLDN4 [PMID 11784781, 17396163, 23053666, 24855651]; EGF [PMID 1502195, 24855651]; GCLM [PMID 25728017, 28903495]; GSTT1 [PMID 25728017, 28903495]; HECTD4 [PMID 28212632, 28903495]; HSPA1B [PMID 16513158, 24855651]; IFNA1 [PMID 16005709, 24855651]; IFNA13 [PMID 16005709, 24855651]; IFNG [PMID 19306086, 24855651]; IL1A [PMID 1502195, 9278552, 24855651]; IL1B [PMID 1502195, 24855651]; IL6 [PMID 16513158, 20471814, 21333594, 24855651]; LEP [PMID 10965932, 24855651]; MCOLN1 [PMID 20864526, 24855651]; MIR182 [PMID 22045813, 24855651]; MIR183 [PMID 22045813, 24855651].
APLP2 has its state changed by MIR96 [PMID 22045813, 24855651]; MT2A [PMID 22005883, 28903495]; MTHFR [PMID 11784781, 17396163, 24583748, 24855651]; MYL2 [PMID 28212632, 28903495]; NBDY [PMID 23720494, 24855651]; NGB [PMID 19154338, 24855651]; PPCDC [PMID 23720494, 24855651]; PSEN1 [PMID 21239495, 24855651]; SCO1 [PMID 11784781, 17396163, 21563821, 24855651]; SCO2 [PMID 11784781, 17396163, 21563821, 23345593, 24855651]; SELENBP1 [PMID 11784781, 17396163, 23720494, 24855651]; SLC11A2 [PMID 19306086, 24855651, 25483413, 28903495]; SLC30A1 [PMID 18615482, 24855651]; SLC30A2 [PMID 17065149, 17126599, 17349999, 19494234, 19496757, 24855651]; SLC30A3 [PMID 17349999, 24855651]; SLC30A5 [PMID 17234632, 24855651]; SLC30A8 [PMID 16984975, 24855651]; SLC31A1 [PMID 11784781, 17396163, 24855651, 25594011, 32278528]; SLC31A2 [PMID 11784781, 17396163, 24522273, 24855651]; SLC39A1 [PMID 11301334, 12888280, 14525987, 15322118, 17126599, 24855651 and 1 more]; SLC39A4 [PMID 12801924, 14709598, 15322118, 17126599, 17202136, 24855651]; SLC39A6 [PMID 12839489, 17126599, 18272141, 24855651]; SLC39A8 [PMID 18390834, 24855651]; SLC4A7 [PMID 17687451, 28903495]; SMIM1 [PMID 11784781, 17396163, 23720494, 24855651].
APLP2 has its state changed by STIM1 [PMID 24953315, 28903495]; TNF [PMID 7532385, 16513158, 19306086, 24855651]; TRPC1 [PMID 24953315, 28903495]; TRPM7 [PMID 24855651, 30770447]; TRPV5 [PMID 23968883, 24855651]; TRPV6 [PMID 21146870, 24855651]; VDR [PMID 19515364, 20692022, 23433214, 28903495].
APLP2 is affected by 17beta-estradiol [PMID 16705744]; 4-\{[(5,5,8,8-tetramethyl-5,6,7,8-tetrahydronaphthalen-2-yl)carbonyl]amino\}benzoic acid [PMID 16982809]; 5-aza-2'-deoxycytidine [PMID 17630775, 17908484]; Arsenic Trioxide [PMID 15894607, 27829220]; CGP 52608 [PMID 28238834]; Copper [PMID 24855651]; Resveratrol [PMID 23557933]; Rosiglitazone [PMID 16982809]; Selenium [PMID 19244175]; Silver [PMID 26551752]; Vitamin E [PMID 19244175]; Zinc deficiency [PMID 24855651]; acrolein [PMID 32699268]; all-trans-retinoic acid [PMID 15894607, 16054129, 16150056, 16279945, 17218384, 33167477]; alpha-pinene [PMID 32699268]; atrazine [PMID 22378314]; benzo[a]pyrene diol epoxide I [PMID 19150397, 20018196]; cadmium atom [PMID 23369406]; caffeine [PMID 35688186]; carbamazepine [PMID 25979313]; cisplatin [PMID 21858171]; diazinon [PMID 22964155]; dorsomorphin [PMID 27188386]; doxorubicin [PMID 29803840]; ethylenediaminetetraacetic acid [PMID 24855651].
APLP2 is affected by genistein [PMID 16705744, 20884965]; ivermectin [PMID 32959892]; lead(0) [PMID 19921347, 28903495]; menadione [PMID 20044591]; ozone [PMID 32699268]; paracetamol [PMID 22230336]; phenylmercury acetate [PMID 26272509, 27188386]; phorbol 13-acetate 12-myristate [PMID 16279945]; piroxicam [PMID 21858171]; tert-butyl hydroperoxide [PMID 15336504]; trichostatin A [PMID 28542535]; urethane [PMID 28818685]; valproic acid [PMID 19101580, 23179753, 23527032, 25979313, 27188386, 28001369 and 1 more]; volatile organic compound [PMID 32699268].
APLP2 is in a complex with APLP1; APP; RORA.